SPDL1
Type: protein
Organism: Homo sapiens
Identifier: Q96EA4
Protein name: Protein Spindly

Curated causal relations that act on it:
USP45 (Ubiquitin carboxyl-terminal hydrolase 45) up-regulates the activity of SPDL1 by deubiquitination.
  Evidence (PMID 30258100; Homo sapiens, U2-OS cell): Spindly is mono-ubiquitylated and this ubiquitin can be removed by active USP45. K48 ubiquitylated complex that interacts with Spindly is also de-ubiquitylated by USP45. In the absence of USP45 catalytic activity, interaction is abolished and cell migration is affected similarly to the phenotype described for lack of Spindly.